EC 4.1.1.6: cis-aconitate decarboxylase (BRENDA)
Reaction: cis-aconitate = Itaconate + CO2
Class: Lyases > Carbon-carbon lyases > Carboxy-lyases
Synonyms: CAD, Decarboxylase, aconitate, Aconitate decarboxylase, cis-Aconitic acid decarboxylase, CadA, CAD1, cis-aconitate decarboxylase
KEGG pathways: C5-Branched dibasic acid metabolism
MetaCyc pathways: itaconate biosynthesis I

Protein:
- Aspergillus terreus, Aspergillus terreus NRRL1960, no activity in Ashbya gossypii, Aspergillus terreus LYT10 [Bentley 1957, Bonnarme 1995, Jaklitsch 1991, Li 2009, Tevz 2010, Li 2011, Sugimoto 2014, Vuoristo 2015, Yamamoto 2015, Noh 2018, Otten 2015, Huang 2014, Kim 2017]
- gene cadA; Aspergillus terreus, Aspergillus itaconicus, Aspergillus terreus NRRL1960 [Li 2013, Steiger 2013, Blumhoff 2013]
- human gastric cancer cell lines SGC7901; Homo sapiens [Li 2009]
- A0A223A3W7; Aspergillus terreus, Aspergillus terreus C1, Aspergillus terreus C2 [Bafana 2017]
- ACOD1 (A6NK06); Homo sapiens [Michelucci 2013]
- Acod1 (P54987); Mus musculus, Mus musculus C57BL/6 [Michelucci 2013, Demars 2021]
- cad1 (B3IUN8); Aspergillus terreus [Okabe 2009]
- cad1 (B3IUN8) (strains IFO6365 and TN484-M1); Aspergillus terreus [Kanamasa 2008]

Natural substrates and products:
- cis-aconitate + H2O => itaconate + CO2; Aspergillus terreus [Vuoristo 2015]
- cis-aconitate -> ? (enzyme is involved in biosynthesis of itaconate); Aspergillus terreus [Bentley 1957, Bonnarme 1995]
- cis-aconitate -> ? (key enzyme of itaconate biosynthesis); Aspergillus terreus [Jaklitsch 1991]
- cis-aconitate -> itaconate + CO2; Aspergillus terreus, Aspergillus itaconicus, Aspergillus terreus NRRL1960, Aspergillus terreus C2, Aspergillus terreus C1, Aspergillus terreus LYT10, Mus musculus, Mus musculus C57BL/6 [Li 2013, Steiger 2013, Blumhoff 2013, Yamamoto 2015, Bafana 2017, Otten 2015, Huang 2014, Kim 2017, Demars 2021]
- cis-aconitate => itaconate + CO2; Aspergillus terreus [Noh 2018]

Substrates and products:
- cis-aconitate -> itaconate + CO2; Aspergillus terreus, Aspergillus terreus NRRL1960, Homo sapiens, Mus musculus [Bonnarme 1995, Jaklitsch 1991, Kanamasa 2008, Okabe 2009, Tevz 2010, Li 2011, Michelucci 2013]
- cis-aconitate -> itaconate + CO2 (no activity with trans-aconitate); Aspergillus terreus [Bentley 1957]
- citrate -> itaconate + CO2; Aspergillus terreus [Bentley 1957]
- D-isocitrate -> itaconate + CO2; Aspergillus terreus [Bentley 1957]

Activators (+):
- Tween 80 (Tween 80 at a concentration of 0.1% resulted in a slight (7%) increase in conversion activity); Aspergillus terreus [Kim 2017]

Inhibitors (-):
- Cu2+; Aspergillus terreus [Bentley 1957]
- Fe2+; Aspergillus terreus [Bentley 1957, Kim 2017]
- Fluorocitrate (inhibits citrate decarboxylation, no inhibition of decarboxylation of cis-aconitate); Aspergillus terreus [Bentley 1957]
- Hg2+; Aspergillus terreus [Bentley 1957]
- L-Isocitric acid (competitive inhibition); Aspergillus terreus [Bentley 1957]
- p-chloromercuribenzoate; Aspergillus terreus [Bentley 1957]
- trans-aconitate (slight inhibition of decarboxylation of citrate); Aspergillus terreus [Bentley 1957]
- Zn2+; Aspergillus terreus [Bentley 1957]

KM:
- 2.45 mM for cis-aconitate (pH 6.2, 37°C); Aspergillus terreus [Steiger 2013]

Specific activity:
- a novel assay method; Aspergillus terreus [Jaklitsch 1991]

Function:
- evolution (the enzyme belongs to the MmgE/PrpD family); Aspergillus terreus [Steiger 2013]
- malfunction (Acod1-/- C57BL/6 mice display a higher bacterial load in their lungs than wild-type mice following Brucella melitensis or Brucella abortus infection. Enhanced susceptibility of Brucella-infected Acod1-/- mice is not associated with higher inflammation in the lungs); Mus musculus [Demars 2021]
- metabolism (in the first steps of the citric acid cycle, citrate and cis-aconitate are formed, the enzymes preceding in the pathway, namely citrate synthase and aconitase, are found in the mitochondria. In the last step, the only itaconic acid pathway dedicated step, cis-aconitate decarboxylase (CadA) forms itaconic acid releasing carbon dioxide in the cytosol); Aspergillus terreus, Aspergillus itaconicus [Steiger 2013]
- physiological function (the ACOD1 enzyme is mostly produced in mitochondria of macrophages, and converts cis-aconitate, a metabolite in the Krebs cycle, into itaconate. Acod1 participates in the control of pulmonary Brucella infection); Mus musculus [Demars 2021]

Expression:
- up-regulated (the aconitate decarboxylase 1 gene (Acod1, also known as Immune responsive gene 1) is one of the genes most upregulated in murine alveolar macrophages (AMs) in response to Brucella melitensis infection at 24 hours post-infection); Mus musculus [Demars 2021]

Localisation:
- cytoplasm; Aspergillus terreus [Okabe 2009]
- cytosol; Aspergillus terreus, Aspergillus itaconicus [Li 2011, Steiger 2013]
- cytosol (cytosolic isozyme); Aspergillus terreus [Blumhoff 2013]
- cytosol (localized exclusively in cytosol); Aspergillus terreus [Jaklitsch 1991]
- mitochondrion; Homo sapiens, Mus musculus [Michelucci 2013, Demars 2021]
- mitochondrion (mitochondrial isozyme); Aspergillus terreus [Blumhoff 2013]

Source tissue:
- production of itaconic acid is achieved by the fermentation with Aspergillus terreus on sugar-containing media; Aspergillus terreus [Steiger 2013]
- alveolar macrophage; Mus musculus [Demars 2021]
- epithelial cell (in human gastric cancer cell lines SGC7901); Homo sapiens [Li 2009]
- lung; Mus musculus [Demars 2021]
- macrophage; Homo sapiens, Mus musculus [Michelucci 2013, Demars 2021]
- mycelium; Aspergillus terreus [Bentley 1957, Bonnarme 1995, Kanamasa 2008, Li 2011]
- mycelium (under conditions of itaconate production. Absent from growing mycelia); Aspergillus terreus [Jaklitsch 1991]

Variants:
- a truncated version of the Aspergillus niger pfkA gene exhibits a higher citric acid yield due to a reduced inhibition by citrate and ATP, the truncated pfkA version has also a positive impact on the itaconic acid accumulation when expressed in Aspergillus terreus; Aspergillus terreus [Steiger 2013]
- mutant strain which produces higher concentrations of itaconic acid is provoked by N-methyl N'-nitro-N-nitrosoguanidine treatment; Aspergillus terreus [Okabe 2009]

Subunits:
- x * 54000, SDS-PAGE; Aspergillus terreus [Yamamoto 2015]
- x * 55000, recombinant enzyme, SDS-PAGE; Aspergillus terreus [Steiger 2013]

Molecular weight:
- 52720 Da (calculated from amino acid sequence); Aspergillus terreus [Kanamasa 2008]
- 55000 Da (SDS-PAGE); Aspergillus terreus [Kanamasa 2008]
- 55000 Da (SDS-PAGE, Flag-Irg1); Homo sapiens [Michelucci 2013]
- 55000 Da (x * 55000, recombinant enzyme, SDS-PAGE); Aspergillus terreus [Steiger 2013]

pH optimum:
- 5.5; Aspergillus terreus [Kim 2017]
- 5.6-6; Aspergillus terreus [Bentley 1957]
- 6.2; Aspergillus terreus [Steiger 2013]
- 6.2 (assay at); Aspergillus terreus [Blumhoff 2013]

pH range:
- 5-8 (about 20% activity at pH 5.0, 100% activity at pH 5.5, about 65% activity at pH 6.0, about 50% activity at pH 6.5, about 35% activity at pH 7.0, about 25% activity at pH 7.5, about 20% activity at pH 8.0); Aspergillus terreus [Kim 2017]

Temperature optimum:
- 35 °C; Aspergillus terreus [Kim 2017]
- 37 °C; Aspergillus terreus [Steiger 2013]
- 37 °C (assay at); Aspergillus terreus [Blumhoff 2013]

Temperature range:
- 25-40 °C (more than 60% activity at 25 and 40°C, about 90% activity at 30°C); Aspergillus terreus [Kim 2017]

Thermal stability:
- 80 °C (recombinant enzyme in cell free extract, 20 min, inactivation); Aspergillus terreus [Blumhoff 2013]

Stability:
- no loss of activity after dialysis for 2 h at 0°C against 0.05 M phosphate buffer, pH 7. Inactivation after 15 h; Aspergillus terreus [Bentley 1957]

Cloning:
- espressed as recombinant protein in Escherichia coli; Homo sapiens [Li 2009]
- expressed in Corynebacterium glutamicum strain ATCC13032; Aspergillus terreus [Otten 2015]
- expressed in Escherichia coli BL21(DE3) cells; Aspergillus terreus [Kim 2017]
- expressed in Escherichia coli BL21(DE3) cells and in Aspergillus niger strain AB 1.13; Aspergillus terreus [Li 2011]
- expressed in Escherichia coli BW25113 (DE3) cells; Aspergillus terreus [Vuoristo 2015]
- expressed in Escherichia coli BW25113 (DE3) pLysS cells; Aspergillus terreus [Yamamoto 2015]
- expressed in Saccharomyces cerevisiae; Aspergillus terreus [Kanamasa 2008]
- gene cadA, heterologous expression in Aspergillus niger strain N201, expression of two previously identified Aspergillus terreus genes encoding putative organic acid transporters, genes mttA and mfsA, increases itaconic acid production in an Aspergillus niger cis-aconitate decarboxylase expressing strain, production method optimization, overview; Aspergillus terreus [Li 2013]
- gene cadA, heterologous functional expression in citric acid producing Aspergillus niger under various constitutive promoters of different expression strength, heterologous expression of the gene in Saccharomyces cerevisiae; Aspergillus terreus [Steiger 2013]
- gene cadA, the cadA gene of is located in a gene cluster together with two transporters, one a putative mitochondrial carrier, the other a putative plasma membrane carrier, cloning in Escherichia coli strain TOP10, heterologous mitochondrial and cytosolic expression of the enzyme in Aspergillus niger strain ATCC 1015, the mitochondrial expression doubles the enzyme productivity compared to the cytosolic expression. Co-expression of a cytosolic or a mitochondrial aconitase with cytosolic CadA leads to a significant increase of itaconic acid production compared to cytsolic CadA expression alone. The rate-limiting step for itaconic acid production under these conditions appears to be both the provision of cis-aconitate as a substrate for the CadA as well as the CAD activity itself; Aspergillus terreus [Blumhoff 2013]

Renaturation:
- purification with Ni-NTA resin under denaturing conditions; Homo sapiens [Li 2009]

Application:
- industry (economic production of itaconic acid which is a supplement in many products); Aspergillus terreus [Okabe 2009]

Names used:
- ACOD1; Mus musculus [Demars 2021]
- aconitate decarboxylase 1; Mus musculus [Demars 2021]
- CAD; Aspergillus terreus, Homo sapiens [Kanamasa 2008, Okabe 2009, Li 2009, Blumhoff 2013, Yamamoto 2015, Noh 2018, Bafana 2017]
- CAD1; Homo sapiens, Aspergillus terreus [Li 2009, Otten 2015]
- CadA; Aspergillus terreus, Aspergillus itaconicus [Steiger 2013, Vuoristo 2015, Huang 2014, Kim 2017]
- cis-aconitate decarboxylase; Aspergillus terreus, Aspergillus itaconicus [Tevz 2010, Li 2011, Li 2013, Steiger 2013, Blumhoff 2013, Vuoristo 2015, Yamamoto 2015, Noh 2018, Bafana 2017, Otten 2015, Huang 2014, Kim 2017]
- cis-Aconitic acid decarboxylase; Aspergillus terreus, Homo sapiens, Aspergillus itaconicus [Kanamasa 2008, Okabe 2009, Li 2009, Steiger 2013]
- immune responsive gene 1; Mus musculus [Demars 2021]

References:
[Bentley 1957] Bentley, R.; Thiessen, C.P. Biosynthesis of itaconic acid in Aspergillus terreus (1957), J. Biol. Chem., 226, 703-720.
[Bonnarme 1995] Bonnarme, P.; Gillet, B.; Sepulchre, A.M.; Role, C.; Beloeil, J.C.; Ducrocq, C. Itaconate biosynthesis in Aspergillus terreus (1995), J. Bacteriol., 177, 3573-3578.
[Jaklitsch 1991] Jaklitsch, W.M.; Kubicek, C.P.; Scrutton, M.C. The subcellular organization of itaconate biosynthesis in Aspergillus terreus (1991), J. Gen. Microbiol., 137, 533-539.
[Kanamasa 2008] Kanamasa, S.; Dwiarti, L.; Okabe, M.; Park, E.Y. Cloning and functional characterization of the cis-aconitic acid decarboxylase (CAD) gene from Aspergillus terreus (2008), Appl. Microbiol. Biotechnol., 80, 223-229.
[Okabe 2009] Okabe, M.; Lies, D.; Kanamasa, S.; Park, E.Y. Biotechnological production of itaconic acid and its biosynthesis in Aspergillus terreus (2009), Appl. Microbiol. Biotechnol., 84, 597-606.
[Li 2009] Li, M.; Zhang, H.; Hong, L.; Jin, Y.; Gong, T.; Sun, L.; Yang, J.; Zheng, X. Preparation and characterization of a novel monoclonal antibody specific to human CAD protein (2009), Hybridoma, 28, 129-132.
[Tevz 2010] Tevz, G.; Bencina, M.; Legisa, M. Enhancing itaconic acid production by Aspergillus terreus (2010), Appl. Microbiol. Biotechnol., 87, 1657-1664.
[Li 2011] Li, A.; van Luijk, N.; ter Beek, M.; Caspers, M.; Punt, P.; van der Werf, M. A clone-based transcriptomics approach for the identification of genes relevant for itaconic acid production in Aspergillus (2011), Fungal Genet. Biol., 48, 602-611.
[Michelucci 2013] Michelucci, A.; Cordes, T.; Ghelfi, J.; Pailot, A.; Reiling, N.; Goldmann, O.; Binz, T.; Wegner, A.; Tallam, A.; Rausell, A.; Buttini, M.; Linster, C.L.; Medina, E.; Balling, R.; Hiller, K. Immune-responsive gene 1 protein links metabolism to immunity by catalyzing itaconic acid production (2013), Proc. Natl. Acad. Sci. USA, 110, 7820-7825.
[Li 2013] Li, A.; Pfelzer, N.; Zuijderwijk, R.; Brickwedde, A.; van Zeijl, C.; Punt, P. Reduced by-product formation and modified oxygen availability improve itaconic acid production in Aspergillus niger (2013), Appl. Microbiol. Biotechnol., 97, 3901-3911.
[Steiger 2013] Steiger, M.G.; Blumhoff, M.L.; Mattanovich, D.; Sauer, M. Biochemistry of microbial itaconic acid production (2013), Front. Microbiol., 4, 23.
[Sugimoto 2014] Sugimoto, T.; Kato, T.; Park, E.Y. Functional analysis of cis-aconitate decarboxylase and trans-aconitate metabolism in riboflavin-producing filamentous Ashbya gossypii (2014), J. Biosci. Bioeng., 117, 563-568.
[Blumhoff 2013] Blumhoff, M.L.; Steiger, M.G.; Mattanovich, D.; Sauer, M. Targeting enzymes to the right compartment: metabolic engineering for itaconic acid production by Aspergillus niger (2013), Metab. Eng., 19, 26-32.
[Vuoristo 2015] Vuoristo, K.S.; Mars, A.E.; Sangra, J.V.; Springer, J.; Eggink, G.; Sanders, J.P.; Weusthuis, R.A. Metabolic engineering of itaconate production in Escherichia coli (2015), Appl. Microbiol. Biotechnol., 99, 221-228 .
[Yamamoto 2015] Yamamoto, K.; Nagata, K.; Ohara, H.; Aso, Y. Challenges in the production of itaconic acid by metabolically engineered Escherichia coli (2015), Bioengineered, 6, 303-306 .
[Noh 2018] Noh, M.H.; Lim, H.G.; Woo, S.H.; Song, J.; Jung, G.Y. Production of itaconic acid from acetate by engineering acid-tolerant Escherichia coli W (2018), Biotechnol. Bioeng., 115, 729-738 .
[Bafana 2017] Bafana, R.; Sivanesan, S.; Pandey, R.A. Itaconic acid production by filamentous fungi in starch-rich industrial residues (2017), Indian J. Microbiol., 57, 322-328 .
[Otten 2015] Otten, A.; Brocker, M.; Bott, M. Metabolic engineering of Corynebacterium glutamicum for the production of itaconate (2015), Metab. Eng., 30, 156-165 .
[Huang 2014] Huang, X.; Lu, X.; Li, Y.; Li, X.; Li, J.J. Improving itaconic acid production through genetic engineering of an industrial Aspergillus terreus strain (2014), Microb. Cell Fact., 13, 119 .
[Kim 2017] Kim, J.; Seo, H.M.; Bhatia, S.K.; Song, H.S.; Kim, J.H.; Jeon, J.M.; Choi, K.Y.; Kim, W.; Yoon, J.J.; Kim, Y.G.; Yang, Y.H. Production of itaconate by whole-cell bioconversion of citrate mediated by expression of multiple cis-aconitate decarboxylase (cadA) genes in Escherichia coli (2017), Sci. Rep., 7, 39768 .
[Demars 2021] Demars, A.; Vitali, A.; Comein, A.; Carlier, E.; Azouz, A.; Goriely, S.; Smout, J.; Flamand, V.; Van Gysel, M.; Wouters, J.; Abendroth, J.; Edwards, T.E.; Machelart, A.; Hoffmann, E.; Brodin, P.; De Bolle, X.; Muraille, E. Aconitate decarboxylase 1 participates in the control of pulmonary Brucella infection in mice (2021), PLoS Pathog., 17, e1009887.